References for The Quinine-based Chloride Ion Transporter (Q-CIT) Family (TC 2.B.104)

Akhtar, N., N. Pradhan, G.K. Barik, S. Chatterjee, S. Ghosh, A. Saha, P. Satpati, A. Bhattacharyya, M.K. Santra, and D. Manna. (2020). Quinine-Based Semisynthetic Ion Transporters with Potential Antiproliferative Activities. ACS Appl Mater Interfaces 12: 25521-25533.